# Metoprolol Drug Metabolism Action Pathway (SMP0142725)

Organism: Homo sapiens
Category: Metabolite Pathway / Drug Action

## Compounds and other labels in the diagram
Metoprolol